Automatic matches of the figure's words to Homo sapiens gene names (unchecked): APOE, APOD, NCF2, NCF1, MAP2K4, TGFB3, OLR1, CASZ1, MYPN, BMPR2, EGLN3, BMPR1A, ABCC9, HSPB8, HIF1A, GSN, ISL1, CDKN1A, IGFBP5, CTNNB1, CDH5, TCF7L2

Caption: Cardiac-specific pathways were examined for enrichment in differentially methylated genes using Ingenuity Pathway Analytics, revealing cardiac development to be physiological process most targeted by differential methylation after ISO. Interestingly, several known cardiac genes underwent altered regulation, allowing relationships amongst the signaling network to be mapped. Red nodes are differentially methylated only in BALB/cJ; green nodes only in BUB/BnJ; orange in both and white in neither. Solid lines indicated validated direct relationships; dashed lines, validated indirect interactions.
Paper: DNA Methylation Indicates Susceptibility to Isoproterenol-Induced Cardiac Pathology and Is Associated With Chromatin States. Haodong Chen, et al. Circ Res. ;118(5):786-797. PMC4779427, F6
Pathway figure: DNA Methylation Indicates Susceptibility to Isoproterenol-Induced Cardiac Pathology and Is Associated With Chromatin States
